CPD-17750 (cpd36648) in ModelSEED biochemistry

formula C66H108N10O21PR2S, charge 1; SMILES *[NH2+][C@@H](COP(=O)([O-])OCC(C)(C)[C@@H](O)C(=O)NCCC(=O)NCCSC(=O)[C@@H]1[C@@H](O)[C@@H](C)CN1C(=O)[C@@H](NC(=O)[C@@H](NC(=O)[C@@H]1C[C@@H](O)CN1C(=O)[C@@H](NC(=O)C(CCC[NH3+])NC(=O)CCCCCCC/C=C\C/C=C\CCCCC)[C@@H](C)O)[C@@H](O)Cc1ccc(O)cc1)[C@@H](C)O)C(*)=O

Synonyms: a lineolate-L-ornithine-L-threonine-trans-hydroxy-L-proline-3-hydroxy-L-homotyrosine-L-threonine-4-methyl-3-hydroxy-prolyl-ACP; a lineolate-L-ornithine-L-threonine-trans-hydroxy-L-proline-3-hydroxy-L-homotyrosine-L-threonine-4-methyl-3-hydroxy-prolyl-[acp]

MetaCyc CPD-17750

Formed in:
- ATP + 3-hydroxy-4-methyl-L-proline + CPD-17746 <=> ADP + Phosphate + H+ + CPD-17750 (rxn47205)
Consumed in:
- CPD-17750 <=> H+ + ACP + echinocandin D (rxn45263)